RHEA:47900: a ganglioside GM3 (d18:1(4E)) + H2O = a beta-D-Gal-(1->4)-beta-D-Glc-(1<->1)-Cer(d18:1(4E)) + N-acetylneuraminate

Left side:
- a ganglioside GM3 (d18:1(4E)) [α-N-acetylneuraminosyl-(2→3)-β-D-galactosyl-(1→4)-β-D-glucosyl-(1↔1')-N-acylsphingosine(1−)]: CHEBI:60065; formula C42H72N2O21R, charge -1; SMILES *C(=O)N[C@@H](CO[C@@H]1O[C@H](CO)[C@@H](O[C@@H]2O[C@H](CO)[C@H](O)[C@H](O[C@]3(C(=O)[O-])C[C@H](O)[C@@H](NC(C)=O)[C@H]([C@H](O)[C@H](O)CO)O3)[C@H]2O)[C@H](O)[C@H]1O)[C@H](O)/C=C/CCCCCCCCCCCCC
- H2O [water]: CHEBI:15377; formula H2O, charge 0; SMILES O
Right side:
- a beta-D-Gal-(1->4)-beta-D-Glc-(1<->1)-Cer(d18:1(4E)) [β-D-galactosyl-(1→4)-β-D-glucosyl-(1↔1)-N-acylsphingosine]: CHEBI:17950; formula C31H56NO13R, charge 0; SMILES *C(=O)N[C@@H](CO[C@@H]1O[C@H](CO)[C@@H](O[C@@H]2O[C@H](CO)[C@H](O)[C@H](O)[C@H]2O)[C@H](O)[C@H]1O)[C@H](O)/C=C/CCCCCCCCCCCCC
- N-acetylneuraminate: CHEBI:35418; formula C11H18NO9, charge -1; SMILES CC(=O)N[C@H]1[C@H]([C@H](O)[C@H](O)CO)OC(O)(C(=O)[O-])C[C@@H]1O
Reaction SMILES (left to right): *C(=O)N[C@@H](CO[C@@H]1O[C@H](CO)[C@@H](O[C@@H]2O[C@H](CO)[C@H](O)[C@H](O[C@]3(C(=O)[O-])C[C@H](O)[C@@H](NC(C)=O)[C@H]([C@H](O)[C@H](O)CO)O3)[C@H]2O)[C@H](O)[C@H]1O)[C@H](O)/C=C/CCCCCCCCCCCCC.[H]O[H]>>*C(=O)N[C@@H](CO[C@@H]1O[C@H](CO)[C@@H](O[C@@H]2O[C@H](CO)[C@H](O)[C@H](O)[C@H]2O)[C@H](O)[C@H]1O)[C@H](O)/C=C/CCCCCCCCCCCCC.[H][C@@]1([C@H](O)[C@H](O)CO)OC(O)(C(=O)[O-])C[C@H](O)[C@H]1NC(C)=O
Status: approved, chemically balanced.
Specific form of: a ganglioside GM3 + H2O = a beta-D-galactosyl-(1->4)-beta-D-glucosyl-(1<->1)-ceramide + N-acetylneuraminate (RHEA:48136)

Enzymes curated in Swiss-Prot (6 proteins, 4 organisms):
- Homo sapiens (Human): NEU4, Sialidase-4 (Q8WWR8; physiological direction left-to-right; experimental; PMID:15847605, PMID:21521691); NEU3, Sialidase-3 (Q9UQ49; physiological direction left-to-right; experimental; PMID:10405317, PMID:11298736, PMID:15847605)
- Bos taurus (Bovine): NEU3, Sialidase-3 (O97859; physiological direction left-to-right; by similarity)
- Mus musculus (Mouse): Neu4, Sialidase-4 (Q8BZL1; physiological direction left-to-right; by similarity); Neu3, Sialidase-3 (Q9JMH7; physiological direction left-to-right; by similarity)
- Rattus norvegicus (Rat): Neu3, Sialidase-3 (Q99PW5; physiological direction left-to-right; by similarity)

Literature: PMID:21675735
